Organism: Corynebacterium urealyticum DSM 7109
Source: RegPrecise 3
Regulator type: Transcription factor
Regulation mode: repressor
Size: 12 genes in 4 operons
Method: comparative genomics reconstruction; positions are relative to the first gene's start codon

Regulated operons:
Operon mntA-mntB-mntC-mntD
  Site: TAATGGAAAACAGTGCCATTA at -128 (score 5.3)
  mntA (cur_1147): putative manganese ABC transporter, substrate-binding protein
  mntB (cur_1146): putative manganese ABC transporter, ATP-binding protein
  mntC (cur_1145): putative manganese ABC transporter, permease component
  mntD (cur_1144): putative manganese ABC transporter, permease component 2
Operon adhA
  Site: TAATGGGAACTATACTCATTA at -98 (score 4.8)
  adhA (cur_1829): Zn-dependent alcohol dehydrogenase( EC:1.1.1.1 )
Operon sapD-troA-DIP0440-DIP0441
  Sites: AAAGGAAAACCATTGCCAATT at -160 (score 5.1); ACTTGAAAATGGCTGTCATTA at -103 (score 5)
  sapD (cur_0291): putative surface-anchored protein
  troA (cur_0292): Zinc ABC transporter, periplasmic-binding protein ZnuA
  DIP0440 (cur_0293): putative ABC transport system, ATP-binding protein
  DIP0441 (cur_0294): putative ABC transport system, permease protein
Operon znuA-znuC-znuB
  Site: TATTGCAATCTGTTCCCATTA at -43 (score 5.1)
  znuA (cur_1662): Zinc ABC transporter, periplasmic-binding protein ZnuA
  znuC (cur_1663): Zinc ABC transporter, ATP-binding protein ZnuC
  znuB (cur_1664): Zinc ABC transporter, inner membrane permease protein ZnuB

Regulon: Zur regulon
Biological process: Zinc homeostasis
Effector: Zinc ion, (Zn2+)
Regulator family: FUR
Regulator locus tag: cur_1324
Regulog: Zur - Corynebacteriaceae
